POLE3: pathway-derived functional interactions
Reactome functional interaction network. Organism: Homo sapiens.

- POLE3 is acted on by [activation] CDC45, CDC6, CDC7, CDK2, DBF4, MCM10, MCM2, MCM3, MCM4, MCM5, MCM6, MCM7, MCM8, ORC1, ORC2, ORC3, ORC4, ORC5, ORC6, RPA1, RPA2, RPA3, RPA4.
- POLE3 is acted on by [expression control] MYC.
- POLE3 is functionally linked, without direction, to [same complex, shared input] POLA1, POLA2, PRIM1, PRIM2.
- POLE3 is functionally linked, without direction, to [same complex] POLE, POLE2, POLE4.